MalR regulon
Pseudoalteromonas haloplanktis TAC125, RegPrecise 3

Biological process: Maltose utilization; Maltodextrin utilization
Effector: Maltose
Regulator family: LacI
Regulator locus tag: PSHAa1363
Regulog: MalR - Alteromonadales
Regulator type: Transcription factor
Regulation mode: repressor
Size: 8 genes in 4 operons
Method: comparative genomics reconstruction; positions are relative to the first gene's start codon

Regulated operons:
Operon susB
  Site: CCCTGAATACGTATGCAACC at -87 (score 5.7)
  susB (PSHAa2848): Alpha-glucosidase (EC 3.2.1.20)
Operon omp(Mal)-trpH-susA
  Site: TGTTGAATACGTATGCATAA at -117 (score 6.1)
  omp(Mal) (PSHAa1352): Predicted maltose-specific outer membrane transporter, TonB-dependent
  trpH (PSHAa1353): Tryptophan halogenase
  susA (PSHAa1354): Neopullulanase (EC 3.2.1.135)
Operon amyA-malT2-amyA
  Site: AACTGAATACGTATGCAGCG at -91 (score 5.8)
  amyA (PSHAa1355): Alpha-amylase (EC 3.2.1.1)
  malT2 (PSHAa1356): Predicted maltose transporter MalT
  amyA (PSHAa1357): Alpha-amylase (EC 3.2.1.1)
Operon malZ
  Site: TAGTGCATACGTATGCAGTA at -129 (score 6.1)
  malZ (PSHAa1351): Maltodextrin glucosidase (EC 3.2.1.20)
